Candidate Drosophila melanogaster genes, from OCR of the figure and alias matching: ras, Raf, Ptth

Caption: Brain lobes and the ring gland are indicated. Ecdysone synthesis is triggered when insulin released from the IPCs and PTTH released from the PG-LPs activate the PI3K and Ras pathways, respectively, in the PG. These two pathways, acting together, activate transcription of the PG-specific “Halloween genes”, which encode the ecdysone biosynthetic enzymes, ultimately triggering ecdysone synthesis. Arrows indicate activation pathways for which there is experimental evidence in Drosophila, hatched arrow indicates a speculative activation pathway.
Paper: Increased Insulin/Insulin Growth Factor Signaling Advances the Onset of Metamorphosis in Drosophila. Magdalena A. Walkiewicz, et al. PLoS One. 2009;4(4):e5072. PMC2662422, Figure 3
Pathway figure: Increased Insulin/Insulin Growth Factor Signaling Advances the Onset of Metamorphosis in Drosophila
